model_cgr1_July2018 (BioModels MODEL2408030004): Reactions with no subsystem (part 6 of 6)
Organism: an unnamed organism
780 reactions and 533 genes.

- 5-Amino-6-(5'-phosphoribosylamino)uracil + H+ + Nicotinamide adenine dinucleotide phosphate - reduced => 5-Amino-6-(5'-phosphoribitylamino)uracil + Nicotinamide adenine dinucleotide phosphate in the cytosol. 5-amino-6-(5-phosphoribosylamino)uracil reductase (EC 1.1.1.193), encoded by AKG07_00555.
- 5-Amino-6-(5'-phosphoribitylamino)uracil + H2O => 4-(1-D-Ribitylamino)-5-aminouracil + Phosphate in the cytosol. Pyrimidine phosphatase (EC 3.1.3.-, 3.1.3.104), no gene assigned.
- GTP + 3 H2O => 2,5-Diamino-6-(ribosylamino)-4-(3H)-pyrimidinone 5'-phosphate + Formate + 2 H+ + Diphosphate in the cytosol. GTP cyclohydrolase II (25drapp) (EC 3.5.4.25), encoded by AKG07_00545 or AKG07_12140.
- 2,5-Diamino-6-(ribosylamino)-4-(3H)-pyrimidinone 5'-phosphate + H2O + H+ => 5-Amino-6-(5'-phosphoribosylamino)uracil + Ammonium in the cytosol. Diaminohydroxyphosphoribosylaminopryrimidine deaminase (25drapp) (EC 3.5.4.26), encoded by AKG07_00555 or AKG07_00555.
- ATP + GTP => AMP + Guanosine 3'-diphosphate 5'-triphosphate + H+ in the cytosol. GTP diphosphokinase (EC 2.7.6.5), encoded by AKG07_04160 or AKG07_04160.
- Guanosine 3'-diphosphate 5'-triphosphate + H2O => GTP + Diphosphate in the cytosol. guanosine 3'-diphosphate 5'-triphosphate 3'-diphosphatase (EC 3.1.7.2), encoded by AKG07_04160.
- Guanosine 3'-diphosphate 5'-triphosphate + H2O => H+ + Phosphate + Guanosine 3',5'-bis(diphosphate) in the cytosol. guanosine-5'-triphosphate,3'-diphosphate diphosphatase (EC 3.6.1.11, 3.6.1.40), encoded by AKG07_16905.
- GTP + 2 H2O => GMP + 2 H+ + 2 Phosphate in the cytosol. GTP diphosphohydrolase (EC 3.6.1.5), encoded by AKG07_04160.
- (S)-3-Hydroxy-2-methylbutyryl-CoA + Nicotinamide adenine dinucleotide <=> 2-Methyl-3-acetoacetyl-CoA + H+ + Nicotinamide adenine dinucleotide - reduced in the cytosol. 3 hydroxyacyl CoA dehydrogenase  2 Methylacetoacetyl CoA (EC 1.1.1.178, 1.1.1.35), encoded by AKG07_11015.
- CO2 + H2O <=> H+ + Bicarbonate in the cytosol. HCO3 equilibration reaction (EC 4.2.1.1), encoded by AKG07_00785 or (AKG07_00785 or AKG07_01980 or AKG07_02020).
- 3-Methylbut-2-enoyl-CoA + ATP + Bicarbonate => 3-Methylglutaconyl-CoA + ADP + H+ + Phosphate in the cytosol. methylcrotonoyl-CoA carboxylase (EC 6.4.1.4), encoded by AKG07_03645 and AKG07_03650.
- H2O + 3 Hydroxy L kynurenine => 3 Hydroxyanthranilate + L-Alanine in the cytosol. 3-Hydroxy-L-kynurenine hydrolase (EC 3.7.1.3), encoded by AKG07_09295.
- L-Homoserine + Nicotinamide adenine dinucleotide <=> L-Aspartate 4-semialdehyde + H+ + Nicotinamide adenine dinucleotide - reduced in the cytosol. HSDx, encoded by AKG07_02105.
- L-Homoserine + Nicotinamide adenine dinucleotide phosphate <=> L-Aspartate 4-semialdehyde + H+ + Nicotinamide adenine dinucleotide phosphate - reduced in the cytosol. Homoserine dehydrogenase (NADPH) (EC 1.1.1.3), encoded by AKG07_02105 or AKG07_02105.
- ATP + L-Homoserine => ADP + H+ + O-Phospho-L-homoserine in the cytosol. Homoserine kinase (EC 2.7.1.39), encoded by AKG07_02110 or AKG07_02110.
- H2O + O-Phospho-L-homoserine => Phosphate + L-Threonine in the cytosol. Threonine synthase (EC 4.2.3.1), encoded by AKG07_16210.
- L-Threonine => Acetaldehyde + Glycine in the cytosol. Threonine aldolase, encoded by AKG07_00070 or AKG07_09065.
- L-Threonine => 2-Oxobutanoate + Ammonium in the cytosol. L-threonine deaminase (EC 4.3.1.19), encoded by AKG07_00735 or AKG07_00735.
- ATP + L-Threonine + TRNA(Thr) => AMP + Diphosphate + L-Threonyl-tRNA(Thr) in the cytosol. Threonyl-tRNA synthetase (EC 6.1.1.3), encoded by AKG07_04245.
- 5-Dehydro-D-gluconate + H+ + Nicotinamide adenine dinucleotide - reduced <=> L-Idonate + Nicotinamide adenine dinucleotide in the cytosol. L-idonate 5-dehydrogenase (EC 1.1.1.264, 1.1.1.366), encoded by AKG07_12910.
- 5-Dehydro-D-gluconate + H+ + Nicotinamide adenine dinucleotide phosphate - reduced => L-Idonate + Nicotinamide adenine dinucleotide phosphate in the cytosol. L-idonate 5-dehydrogenase (NADP) (EC 1.1.1.264), encoded by AKG07_12910.
- ATP + L-Isoleucine + TRNA(Ile) => AMP + L-Isoleucyl-tRNA(Ile) + Diphosphate in the cytosol. Isoleucyl-tRNA synthetase (EC 6.1.1.5), encoded by AKG07_05665.
- 3-Carboxy-2-hydroxy-4-methylpentanoate + Nicotinamide adenine dinucleotide => 3-Carboxy-4-methyl-2-oxopentanoate + H+ + Nicotinamide adenine dinucleotide - reduced in the cytosol. 3-isopropylmalate dehydrogenase (EC 1.1.1.85), encoded by AKG07_02820 or AKG07_02820.
- 3-Carboxy-4-methyl-2-oxopentanoate + H+ => 4-Methyl-2-oxopentanoate + CO2 in the cytosol. 2-Oxo-4-methyl-3-carboxypentanoate decarboxylation (EC 1.1.1.85), no gene assigned.
- 3-Carboxy-2-hydroxy-4-methylpentanoate <=> 2-Isopropylmaleate + H2O in the cytosol. 3-isopropylmalate dehydratase (EC 4.2.1.33), encoded by (AKG07_02950 and AKG07_02945) or (AKG07_02945 and AKG07_02950).
- L Kynurenine + H2O => L-Alanine + Anthranilate + H+ in the cytosol. kynureninase (EC 3.7.1.3), encoded by AKG07_09295.
- H2O + Lactose => D-Galactose + D-Glucose in the cytosol. b-galactosidase (EC 3.2.1.108, 3.2.1.23), encoded by AKG07_00500 or AKG07_11725 or AKG07_11975.
- ATP + L-Leucine + TRNA(Leu) => AMP + L-Leucyl-tRNA(Leu) + Diphosphate in the cytosol. Leucyl-tRNA synthetase (EC 6.1.1.4), encoded by AKG07_05520.
- ATP + Lipoate => Lipoyl-AMP + Diphosphate in the cytosol. Lipoate-ATP adenylate transferase (EC 2.7.7.63, 6.3.1.20), encoded by AKG07_10285.
- Lipoyl-AMP => AMP + Lipoate (protein bound) in the cytosol. Lipoyl-adenylate protein ligase, encoded by AKG07_10285.
- 2-Acyl-sn-glycero-3-phosphoethanolamine (n-C16:0) + H2O => Sn-Glycero-3-phosphoethanolamine + H+ + Hexadecanoate (n-C16:0) in the cytosol. Lysophospholipase L2 (2-acylglycerophosphoethanolamine, n-C16:0) (EC 3.1.1.5), encoded by AKG07_10295.
- Sn-Glycero-3-phosphoethanolamine + H2O => Ethanolamine + Glycerol 3-phosphate + H+ in the cytosol. Glycerophosphodiester phosphodiesterase (Glycerophosphoethanolamine) (EC 3.1.4.2, 3.1.4.46), encoded by AKG07_03770 or (AKG07_03770 or AKG07_17165).
- ATP + Coenzyme A + Hexadecanoate (n-C16:0) <=> AMP + Palmitoyl-CoA (n-C16:0CoA) + Diphosphate in the cytosol. Fatty acid  CoA ligase  hexadecanoate (EC 6.2.1.3), encoded by (AKG07_06225 or AKG07_12180) or AKG07_16425.
- H+ + Nicotinamide adenine dinucleotide phosphate - reduced + O2 + Palmitoyl-CoA (n-C16:0CoA) => 2 H2O + Hexadecenoyl-CoA (n-C16:1CoA) + Nicotinamide adenine dinucleotide phosphate in the cytosol. Palmitoyl CoA desaturase  n C160CoA   n C161CoA (EC 1.14.19.1), encoded by AKG07_15540.
- H2O + Hexadecenoyl-CoA (n-C16:1CoA) => Coenzyme A + H+ + Hexadecenoate (n-C16:1) in the cytosol. fatty-acid-CoA thioesterase (hexadecenoate), encoded by AKG07_03520.
- ATP + Coenzyme A + Hexadecenoate (n-C16:1) <=> AMP + Hexadecenoyl-CoA (n-C16:1CoA) + Diphosphate in the cytosol. fatty-acid-CoA ligase (hexadecenoate), encoded by AKG07_06225 or AKG07_12180.
- H2O + Palmitoyl-CoA (n-C16:0CoA) => Coenzyme A + H+ + Hexadecanoate (n-C16:0) in the cytosol. fatty-acid-CoA thioesterase (hexadecanoate) (EC 3.1.2.2, 3.1.2.22), encoded by AKG07_03520.
- 2-Acyl-sn-glycero-3-phosphoethanolamine (n-C18:0) + H2O => Sn-Glycero-3-phosphoethanolamine + H+ + Octadecanoate (n-C18:0) in the cytosol. Lysophospholipase L2 (2-acylglycerophosphoethanolamine, n-C18:0) (EC 3.1.1.5), encoded by AKG07_10295.
- ATP + Coenzyme A + Octadecanoate (n-C18:0) => AMP + Diphosphate + Stearoyl-CoA (n-C18:0CoA) in the cytosol. fatty-acid-CoA ligase (octadecanoate) (EC 6.2.1.3), encoded by AKG07_06225 or AKG07_12180.
- H2O + Stearoyl-CoA (n-C18:0CoA) => Coenzyme A + H+ + Octadecanoate (n-C18:0) in the cytosol. fatty-acid-CoA thioesterase (octadecanoate) (EC 3.1.2.2), encoded by AKG07_03520.
- GTP + H+ + D-Mannose 1-phosphate => GDP-D-mannose + Diphosphate in the cytosol. Mannose 1 phosphate guanylyltransferase (EC 2.7.7.13), encoded by AKG07_01425.
- GDP + H+ + D-Mannose 1-phosphate => GDP-D-mannose + Phosphate in the cytosol. Mannose-1-phosphate guanylyltransferase (GDP) (EC 2.7.7.22), encoded by AKG07_06985.
- D-Mannonate + Nicotinamide adenine dinucleotide <=> D-Fructuronate + H+ + Nicotinamide adenine dinucleotide - reduced in the cytosol. Mannonate oxidoreductase (EC 1.1.1.57), encoded by AKG07_12915.
- H2O + Two disacharide linked murein units, tetrapeptide corsslinked tetrapeptide (A2pm->D-ala) (middle of chain) => Two linked disacharide tetrapeptide murein units (uncrosslinked, middle of chain) in the cytosol. murein D,D-endopeptidase (murein4px4p), encoded by AKG07_09710.
- H2O + Two disacharide linked murein units, tripeptide crosslinked tetrapeptide (A2pm->D-ala) (middle of chain) => Two linked disacharide tetrapeptide and tripeptide murein units (uncrosslinked, middle of chain) in the cytosol. murein D,D-endopeptidase (murein3px4p), encoded by AKG07_09710.
- H2O + Three disacharide linked murein units (tetrapeptide crosslinked tetrapeptide (A2pm->D-ala) & tetrapeptide corsslinked tetrapeptide (A2pm->D-ala)) (middle of chain) => Three disacharide linked murein units (tetrapeptide crosslinked tetrapeptide (A2pm->D-ala), one uncrosslinked tetrapaptide) (middle of chain) in the cytosol. murein D,D-endopeptidase (murein4px4px4p), encoded by AKG07_09710.
- H2O + Maltoheptaose => D-Glucose + Maltohexaose in the cytosol. Maltodextrin glucosidase (maltoheptaose) (EC 3.2.1.20), encoded by AKG07_12025 or AKG07_14845.
- 2-Methyl-3-oxopropanoate + Coenzyme A + Nicotinamide adenine dinucleotide => CO2 + Nicotinamide adenine dinucleotide - reduced + Propanoyl-CoA in the cytosol. Methylmalonate semialdehyde dehydrogenase (EC 1.2.1.27), encoded by AKG07_10605.
- Coenzyme A + (S)-Methylmalonate semialdehyde + Nicotinamide adenine dinucleotide => CO2 + Nicotinamide adenine dinucleotide - reduced + Propanoyl-CoA in the cytosol. methylmalonate-semialdehyde dehydrogenase (methymalonate semialdehyde), encoded by AKG07_10410.
- Coenzyme A + (S)-Methylmalonate semialdehyde + Nicotinamide adenine dinucleotide => H+ + (R)-Methylmalonyl-CoA + Nicotinamide adenine dinucleotide - reduced in the cytosol. methylmalonate-semialdehyde dehydrogenase (methymalonate semialdehyde, non-decarboxylating), encoded by AKG07_10410.
- Maltoheptaose => Maltooligosyltrehalose in the cytosol. MOTS, encoded by AKG07_16195.
- H2O + Maltooligosyltrehalose => Maltopentaose + Trehalose in the cytosol. MOTH, encoded by AKG07_16190.
- H2O + Nicotinamide adenine dinucleotide => AMP + 2 H+ + NMN in the cytosol. NAD diphosphatase (EC 3.6.1.22, 3.6.1.9), encoded by AKG07_01240.
- ATP + H+ + NMN <=> Nicotinamide adenine dinucleotide + Diphosphate in the cytosol. nicotinamide-nucleotide adenylyltransferase (EC 2.7.7.1, 2.7.7.18), encoded by AKG07_05600.
- H2O + NMN => Ammonium + Nicotinate D-ribonucleotide in the cytosol. Nicotinamide-nucleotide amidase (EC 3.5.1.42), encoded by AKG07_02615.
- ATP + Nicotinamide adenine dinucleotide => ADP + H+ + Nicotinamide adenine dinucleotide phosphate in the cytosol. NAD kinase (EC 2.7.1.23), encoded by AKG07_06445 or AKG07_06445.
- ATP + GDP <=> ADP + GTP in the cytosol. Nucleoside-diphosphate kinase (ATP:GDP) (EC 2.7.4.6), encoded by AKG07_05650 or AKG07_05650.
- H2O + Nicotinamide => Nicotinate + Ammonium in the cytosol. Nicotinamidase (EC 3.5.1.19), encoded by AKG07_07980 or AKG07_07980.
- H2O + Xanthosine 5'-phosphate => Phosphate + Xanthosine in the extracellular space. NTD10e, encoded by AKG07_17065.
- H2O + IMP => Inosine + Phosphate in the extracellular space. NTD11e, encoded by AKG07_17065.
- DIMP + H2O => Deoxyinosine + Phosphate in the extracellular space. NTD12e, encoded by AKG07_17065.
- DUMP + H2O => Deoxyuridine + Phosphate in the extracellular space. NTD1e, encoded by AKG07_17065.
- H2O + UMP => Phosphate + Uridine in the extracellular space. 5'-nucleotidase (UMP), extracellular (EC 3.1.3.5), encoded by AKG07_17065.
- DCMP + H2O => Deoxycytidine + Phosphate in the extracellular space. NTD3e, encoded by AKG07_17065.
- CMP + H2O => Cytidine + Phosphate in the extracellular space. 5'-nucleotidase (CMP), extracellular (EC 3.1.3.5, 3.1.3.91), encoded by AKG07_17065.
- DTMP + H2O => Phosphate + Thymidine in the extracellular space. NTD5e, encoded by AKG07_17065.
- DAMP + H2O => Deoxyadenosine + Phosphate in the extracellular space. NTD6e, encoded by AKG07_17065.
- AMP + H2O => Adenosine + Phosphate in the cytosol. 5'-nucleotidase (AMP) (EC 3.1.3.5), encoded by AKG07_17065.
- AMP + H2O => Adenosine + Phosphate in the extracellular space. 5'-nucleotidase (AMP), extracellular (EC 3.1.3.5), encoded by AKG07_17065.
- DGMP + H2O => Deoxyguanosine + Phosphate in the extracellular space. NTD8e, encoded by AKG07_17065.
- GMP + H2O => Guanosine + Phosphate in the extracellular space. 5'-nucleotidase (GMP), extracellular (EC 3.1.3.5), encoded by AKG07_17065.
- ATP + H2O => ADP + H+ + Phosphate in the cytosol. Nucleoside-triphosphatase (ATP) (EC 3.6.1.15, 3.6.1.3, 3.6.1.5), no gene assigned.
- DITP + H2O => DIMP + H+ + Diphosphate in the cytosol. Nucleoside triphosphate pyrophosphorylase (ditp) (EC 3.6.1.-, 3.6.1.66), encoded by AKG07_06785.
- H2O + XTP => H+ + Diphosphate + Xanthosine 5'-phosphate in the cytosol. Nucleoside triphosphate pyrophosphorylase (xtp) (EC 3.6.1.-, 3.6.1.66), encoded by AKG07_06785.
- GTP + H2O => GMP + H+ + Diphosphate in the cytosol. Nucleoside triphosphate pyrophosphorylase (gtp) (EC 3.6.1.-, 3.6.1.8, 3.6.1.9), encoded by AKG07_00610.
- ATP + H2O => AMP + H+ + Diphosphate in the cytosol. Nucleoside triphosphate pyrophosphorylase (atp) (EC 3.6.1.8, 3.6.1.9), encoded by AKG07_00610.
- GTP + H2O => Guanosine + Inorganic triphosphate in the cytosol. Nucleoside triphosphate tripolyhydrolase, encoded by AKG07_05355 or AKG07_05355.
- 5 H+ + 3 Nicotinamide adenine dinucleotide - reduced + Nitrite => 2 H2O + 3 Nicotinamide adenine dinucleotide + Ammonium in the cytosol. Nitrite Reductase (NADH) (EC 1.7.1.15, 1.7.1.4), encoded by AKG07_04145 and AKG07_04140.
- H+ + Nicotinamide adenine dinucleotide phosphate - reduced + 3-Oxo-glutaryl-[acyl-carrier protein] methyl ester => 3-Hydroxyglutaryl-[acyl-carrier protein] methyl ester + Nicotinamide adenine dinucleotide phosphate in the cytosol. 3-Oxo-glutaryl-[ACP] methyl ester reductase, encoded by AKG07_05140 or AKG07_12395 or AKG07_09155 or AKG07_13865.
- H+ + Orotidine 5'-phosphate => CO2 + UMP in the cytosol. Orotidine-5'-phosphate decarboxylase (EC 4.1.1.23), encoded by AKG07_04010 or AKG07_04010.
- H+ + Oxalate => CO2 + Formate in the cytosol. Oxalate decarboxylase (EC 4.1.1.2), encoded by AKG07_05000.
- H2O + Nicotinamide adenine dinucleotide + 5-Oxopentanoate <=> Glutarate + 2 H+ + Nicotinamide adenine dinucleotide - reduced in the cytosol. Glutarate-semialdehyde:NAD+ oxidoreductase (EC 1.2.1.20), encoded by AKG07_08350.
- 3',5'-Cyclic GMP + H2O => GMP + H+ in the cytosol. 3',5'-cyclic-nucleotide phosphodiesterase (EC 3.1.4.17, 3.1.4.35), encoded by (AKG07_13735 or AKG07_02415) or AKG07_13735.
- H2O + O2 + Phenethylamine => Hydrogen peroxide + Ammonium + Phenylacetaldehyde in the cytosol. Phenethylamine oxidase (EC 1.4.3.21, 1.4.3.22, 1.4.3.4), encoded by AKG07_00430.
- H2O + Nicotinamide adenine dinucleotide + Phenylacetaldehyde => 2 H+ + Nicotinamide adenine dinucleotide - reduced + Phenylacetic acid in the cytosol. Aldehyde dehydrogenase (phenylacetaldehyde, NAD) (EC 1.2.1.39, 1.2.1.5), encoded by AKG07_10430 or AKG07_10430.
- ATP + Coenzyme A + Phenylacetic acid => AMP + Phenylacetyl-CoA + Diphosphate in the cytosol. phenylacetate-CoA ligase (EC 6.2.1.30), encoded by AKG07_00235.
- H+ + Nicotinamide adenine dinucleotide phosphate - reduced + O2 + Phenylacetyl-CoA => H2O + Nicotinamide adenine dinucleotide phosphate + Ring 1,2-epoxyphenylacetyl-CoA in the cytosol. ring 1,2-phenylacetyl-CoA epoxidase (NADPH), encoded by AKG07_00220 and AKG07_00215 and AKG07_00210 and AKG07_00205 and AKG07_00200.
- Ring 1,2-epoxyphenylacetyl-CoA <=> 2-oxepin-2(3H)-ylideneacetyl-CoA in the cytosol. ring 1,2-epoxyphenylacetyl-CoA isomerase (oxepin-CoA forming), encoded by AKG07_16785.
- 2-oxepin-2(3H)-ylideneacetyl-CoA + 2 H2O + Nicotinamide adenine dinucleotide phosphate => 3-oxo-5,6-dehydrosuberyl-CoA + 2 H+ + Nicotinamide adenine dinucleotide phosphate - reduced in the cytosol. Oxepin-CoA hydrolase/ 3-oxo-5,6-dehydrosuberyl-CoA semialdehyde dehydrogenase (NADP+), encoded by AKG07_00245.
- 3-oxo-5,6-dehydrosuberyl-CoA + Coenzyme A => 2,3-dehydroadipyl-CoA + Acetyl-CoA in the cytosol. 3-oxo-5,6-dehydrosuberyl-CoA thiolase (EC 2.3.1.223), encoded by (AKG07_16785 and AKG07_00260) or (AKG07_16785 and AKG07_00260).
- 2,3-dehydroadipyl-CoA + H2O <=> (3S)-3-Hydroxyadipyl-CoA in the cytosol. 2,3-dehydroadipyl-CoA hydratase (EC 4.2.1.17), encoded by AKG07_10590 and AKG07_04345.
- (3S)-3-Hydroxyadipyl-CoA + Nicotinamide adenine dinucleotide <=> H+ + Nicotinamide adenine dinucleotide - reduced + 3-Oxoadipyl-CoA in the cytosol. 3-hydroxyadipyl-CoA dehydrogenase (NAD+) (EC 1.1.1.157, 1.1.1.35), encoded by AKG07_00250.
- Coenzyme A + 3-Oxoadipyl-CoA => Acetyl-CoA + Succinyl-CoA in the cytosol. 3-oxoadipyl-CoA thiolase (EC 2.3.1.16, 2.3.1.174), encoded by AKG07_00260.
- H2O + Phenylacetyl-CoA => Coenzyme A + H+ + Phenylacetic acid in the cytosol. phenylacetyl-CoA thioesterase, encoded by AKG07_00240.
- ATP + L-Phenylalanine + TRNA(Phe) => AMP + L-Phenylalanyl-tRNA(Phe) + Diphosphate in the cytosol. Phenylalanyl-tRNA synthetase (EC 6.1.1.20), encoded by AKG07_06565 and AKG07_06570.
- D-Mannose 1-phosphate <=> D-Mannose 6-phosphate in the cytosol. Phosphomannomutase (EC 5.4.2.8), encoded by AKG07_06885 or (AKG07_16900 or AKG07_06885).
- H2O + D-Mannose 6-phosphate => D-Mannose + Phosphate in the cytosol. Mannose 6-phosphate phosphatase, encoded by AKG07_06455.
- H2O + Diphosphate => H+ + 2 Phosphate in the cytosol. Inorganic diphosphatase (EC 3.6.1.1), encoded by AKG07_15600 or AKG07_15600.
- Hydrogen peroxide + Methanol => Formaldehyde + 2 H2O in the cytosol. Peroxidase (multiple substrates) (EC 1.11.1.21, 1.11.1.6, 1.11.1.7), encoded by AKG07_12260 or AKG07_04790.
- Formaldehyde + H2O + Nicotinamide adenine dinucleotide => Formate + 2 H+ + Nicotinamide adenine dinucleotide - reduced in the cytosol. Aldehyde dehydrogenase  formaldehyde  NAD (EC 1.2.1.46), encoded by AKG07_15245 or AKG07_04795 or AKG07_14110 or AKG07_09415 or AKG07_09495.
- ATP + Pyridoxine => ADP + H+ + Pyridoxine 5'-phosphate in the cytosol. Pyridoxine kinase (EC 2.7.1.35), encoded by AKG07_04235.
- O2 + Pyridoxine <=> Hydrogen peroxide + Pyridoxal in the cytosol. Pyridoxine oxidase (EC 1.1.3.12, 1.4.3.5), encoded by AKG07_05175.
- ATP + Pyridoxal => ADP + H+ + Pyridoxal 5'-phosphate in the cytosol. Pyridoxal kinase (EC 2.7.1.35), encoded by AKG07_04235.
- 2 H2O + Ammonium + 0.5 O2 + Pyridoxal <=> 2 Hydrogen peroxide + Pyridoxamine in the cytosol. Pyridoxal oxidase (EC 1.4.3.5), encoded by AKG07_05175.
- ATP + Pyridoxamine => ADP + H+ + Pyridoxamine 5'-phosphate in the cytosol. Pyridoxamine kinase (EC 2.7.1.35), encoded by AKG07_04235.
- H+ + Nicotinamide adenine dinucleotide phosphate - reduced + Ubiquinone <=> Nicotinamide adenine dinucleotide phosphate + Ubiquinol in the cytosol. QRr, encoded by AKG07_09585.
- H2O + Raffinose => D-Galactose + Sucrose in the cytosol. raffinose galactohydrolase (EC 3.2.1, 3.2.1.22), encoded by AKG07_12350.
- Phosphate + Sucrose => D-Fructose + D-Glucose 1-phosphate in the cytosol. SPL, encoded by AKG07_12345.
- H2O + Sucrose => D-Fructose + D-Glucose in the cytosol. sucrose hydrolyzing enzyme (EC 2.4.1.10, 2.4.1.4, 2.4.1.9), encoded by AKG07_12025 or AKG07_14845.
- ATP + D-Ribose => ADP + H+ + Alpha-D-Ribose 5-phosphate in the cytosol. Ribokinase (EC 2.7.1.15), encoded by AKG07_10910 or (AKG07_10910 or AKG07_16130).
- L-Rhamnose <=> L-Rhamnulose in the cytosol. L-rhamnose isomerase (EC 5.3.1.14), encoded by AKG07_15810.
- ATP + L-Rhamnulose => ADP + H+ + L-Rhamnulose 1-phosphate in the cytosol. rhamnulokinase (EC 2.7.1.5), encoded by AKG07_15795.
- H2O + N-Succinyl-LL-2,6-diaminoheptanedioate => LL-2,6-Diaminoheptanedioate + Succinate in the cytosol. Succinyl-diaminopimelate desuccinylase (EC 3.5.1.18), encoded by AKG07_01125 or AKG07_01125.
- LL-2,6-Diaminoheptanedioate <=> Meso-2,6-Diaminoheptanedioate in the cytosol. Diaminopimelate epimerase (EC 5.1.1.7), encoded by AKG07_02660 or AKG07_02660.
- Meso-2,6-Diaminoheptanedioate + H+ => CO2 + L-Lysine in the cytosol. Diaminopimelate decarboxylase (EC 4.1.1.20), encoded by AKG07_02100 or AKG07_02100.
- H+ + L-Lysine => 1,5-Diaminopentane + CO2 in the cytosol. Lysine decarboxylase (EC 4.1.1.18), encoded by AKG07_04960.
- ATP + L-Lysine + TRNA(Lys) => AMP + L-Lysine-tRNA (Lys) + Diphosphate in the cytosol. Lysyl-tRNA synthetase (EC 6.1.1.6), encoded by AKG07_08950.
- D-Serine => Ammonium + Pyruvate in the cytosol. D-serine deaminase (EC 4.3.1.18), encoded by AKG07_16085.
- 2 H+ + 2 Superoxide anion => Hydrogen peroxide + O2 in the cytosol. Superoxide dismutase (EC 1.15.1.1), encoded by (AKG07_14805 or AKG07_05860) or (AKG07_14805 or AKG07_05860).
- L-Allo-threonine => Acetaldehyde + Glycine in the cytosol. L-allo-Threonine Aldolase, encoded by AKG07_00070 or AKG07_09065.
- ATP + Thymidine => ADP + DTMP + H+ in the cytosol. thymidine kinase (ATP:thymidine) (EC 2.7.1.145, 2.7.1.21), encoded by AKG07_08085.
- ATP + TRNA(Tyr) + L-Tyrosine => AMP + Diphosphate + L-Tyrosyl-tRNA(Tyr) in the cytosol. tyrosyl-tRNA synthetase (EC 6.1.1.1), encoded by AKG07_06495.
- 4 H+ + Uroporphyrinogen I => 4 CO2 + Coproporphyrinogen I in the cytosol. Uroporphyrinogen decarboxylase (uroporphyrinogen I) (EC 4.1.1.37), encoded by AKG07_11135.
- ATP + TRNA(Val) + L-Valine => AMP + Diphosphate + L-Valyl-tRNA(Val) in the cytosol. Valyl-tRNA synthetase (EC 6.1.1.9), encoded by AKG07_05700.
- D-Xylose <=> D-Xylulose in the cytosol. xylose isomerase (EC 5.3.1.5), encoded by AKG07_15925.
- ATP + D-Xylulose => ADP + H+ + D-Xylulose 5-phosphate in the cytosol. xylulokinase (EC 2.7.1.17), encoded by AKG07_15920.
- O2 + Xylitol => Hydrogen peroxide + D-Xylulose in the cytosol. xylitol oxidase, encoded by AKG07_10745.
- AMP + ITP <=> ADP + IDP in the cytosol. Adentylate kinase (ITP), encoded by AKG07_08505 or AKG07_08505.
- ATP + IDP <=> ADP + ITP in the cytosol. Nucleoside diphosphate kinase  ATPIDP (EC 2.7.4.6), encoded by AKG07_05650 or AKG07_05650.
- H2O + ITP => H+ + IMP + Diphosphate in the cytosol. Nucleoside triphosphate pyrophosphorylase (itp) (EC 3.6.1.-, 3.6.1.8, 3.6.1.9), encoded by AKG07_06785.
- Hexanoyl-CoA (n-C6:0CoA) + O2 => Hydrogen peroxide + Trans-Hex-2-enoyl-CoA in the cytosol. acyl-CoA dehydrogenase (hexanoyl-CoA), encoded by AKG07_15240.
- Decanoyl-CoA (n-C10:0CoA) + H2O => Coenzyme A + Decanoate (n-C10:0) + H+ in the cytosol. fatty-acid-CoA thioesterase (decanoate) (EC 3.1.2.2), encoded by AKG07_03520.
- ATP + Coenzyme A + Decanoate (n-C10:0) => AMP + Decanoyl-CoA (n-C10:0CoA) + Diphosphate in the cytosol. fatty-acid-CoA ligase (decanoate), encoded by AKG07_06225 or AKG07_12180.
- Dodecanoyl-CoA (n-C12:0CoA) + H2O => Coenzyme A + Dodecanoate (n-C12:0) + H+ in the cytosol. fatty-acid-CoA thioesterase (dodecanoate) (EC 3.1.2.2), encoded by AKG07_03520.
- ATP + Coenzyme A + Dodecanoate (n-C12:0) => AMP + Dodecanoyl-CoA (n-C12:0CoA) + Diphosphate in the cytosol. fatty-acid-CoA ligase (dodecanoate), encoded by AKG07_06225 or AKG07_12180.
- H2O + Tetradecanoyl-CoA (n-C14:0CoA) => Coenzyme A + H+ + Tetradecanoate (n-C14:0) in the cytosol. fatty-acid-CoA thioesterase (tetradecanoate) (EC 3.1.2.2), encoded by AKG07_03520.
- ATP + Coenzyme A + Tetradecanoate (n-C14:0) => AMP + Diphosphate + Tetradecanoyl-CoA (n-C14:0CoA) in the cytosol. fatty-acid-CoA ligase (tetradecanoate), encoded by AKG07_06225 or AKG07_12180.
- H2O + Tetradecenoyl-CoA (n-C14:1CoA) => Coenzyme A + H+ + Tetradecenoate (n-C14:1) in the cytosol. fatty-acid-CoA thioesterase (tetradecenoate), encoded by AKG07_03520.
- ATP + Coenzyme A + Tetradecenoate (n-C14:1) <=> AMP + Diphosphate + Tetradecenoyl-CoA (n-C14:1CoA) in the cytosol. fatty-acid-CoA ligase (tetradecenoate) (EC 6.2.1.3), encoded by AKG07_06225 or AKG07_12180.
- H2O + Octadecenoyl-CoA (n-C18:1CoA) => Coenzyme A + H+ + Octadecenoate (n-C18:1) in the cytosol. fatty-acid-CoA thioesterase (octadecenoate), encoded by AKG07_03520.
- ATP + Coenzyme A + Octadecenoate (n-C18:1) <=> AMP + Octadecenoyl-CoA (n-C18:1CoA) + Diphosphate in the cytosol. fatty-acid-CoA ligase (octadecenoate), encoded by AKG07_06225 or AKG07_12180.
- H2O + Hexanoyl-CoA (n-C6:0CoA) => Coenzyme A + H+ + Hexanoate (n-C6:0) in the cytosol. fatty-acid-CoA thioesterase (hexanoate), encoded by AKG07_03520.
- ATP + Coenzyme A + Hexanoate (n-C6:0) => AMP + Hexanoyl-CoA (n-C6:0CoA) + Diphosphate in the cytosol. fatty-acid-CoA ligase (hexanoate), encoded by AKG07_06225 or AKG07_12180.
- H2O + Octanoyl-CoA (n-C8:0CoA) => Coenzyme A + H+ + Octanoate (n-C8:0) in the cytosol. fatty-acid-CoA thioesterase (octanoate), encoded by AKG07_03520.
- ATP + Coenzyme A + Octanoate (n-C8:0) => AMP + Octanoyl-CoA (n-C8:0CoA) + Diphosphate in the cytosol. Fatty-acid--CoA ligase (octanoate) (EC 6.2.1.3), encoded by AKG07_16425 or (AKG07_06225 or AKG07_12180).
- ATP + H+ + Octanoate (n-C8:0) => AMP + Octanoate (protein bound) + Diphosphate in the cytosol. Octanoate non-lipoylated apo domain ligase, encoded by AKG07_10285.